# cytokine
Organism: Homo sapiens
Source: iTALK, functional category of intercellular communication
Parent category: receptor

Members (83):
- ACKR1, ACKR2, ACKR3, ACKR4, ADRB2, CCR1, CCR10, CCR2, CCR3, CCR4, CCR5, CCR6, CCR7, CCR8, CCR9, CCRL2, CD28, CD4, CD53, CD79A, CSF1R, CSF2RB, CX3CR1, CXCR1, CXCR2, CXCR3, CXCR4, CXCR5, CXCR6, F3, GPR75, GRIN2C, GRIN2D, GYPE, HRH4, HTR2A, IL10RA, IL10RB, IL11RA, IL12RB1, IL12RB2, IL13RA1, IL13RA2, IL15RA, IL17RA, IL17RB, IL17RC, IL18R1, IL18RAP, IL1R1
- IL1R2, IL1RAP, IL1RAPL1, IL1RL2, IL20RA, IL20RB, IL21R, IL22RA1, IL22RA2, IL23R, IL27RA, IL2RA, IL2RB, IL2RG, IL31RA, IL3RA, IL4R, IL5RA, IL6R, IL6ST, IL7R, IL9R, ITGB1, KCNJ10, KDR, NGFR, OPRD1, OSMR, SDC1, SDC2, SDC3, SIRPG, XCR1